Regulator: PRKCG
Type: protein
Organism: Homo sapiens
Identifier: P05129
Protein name: Protein kinase C gamma type

Targets:
PRKCG up-regulates AMPA (protein family) by phosphorylation. PMID 12536214
PRKCG up-regulates ANXA1 by phosphorylation at Ser27. PMID 24103589
PRKCG up-regulates APTX by phosphorylation at Thr125. PMID 19561170
PRKCG up-regulates ARHGEF7 by phosphorylation at Ser761, Ser518. PMID 25009260
PRKCG up-regulates CD5 by phosphorylation at Thr436. PMID 11123317
PRKCG up-regulates CHAT by phosphorylation at Thr373, Ser464, Ser465, Ser594, Ser558. PMID 15381704
PRKCG up-regulates GRIA4 by phosphorylation at Ser862. PMID 12536214
PRKCG up-regulates the activity of GRIN1 by phosphorylation at Ser890. PMID 15936117
PRKCG up-regulates the activity of GRIN2B by phosphorylation at Ser1323, Ser1303. PMID 11306676
PRKCG up-regulates GRK2 by phosphorylation at Ser29. PMID 11042191
PRKCG up-regulates the activity of GRK2 by phosphorylation at Ser29. PMID 11042191
PRKCG up-regulates the activity of GRM5 by phosphorylation at Ser840, Thr841. PMID 15894802
PRKCG up-regulates the activity of GSTP1 by phosphorylation at Ser185, Ser43. PMID 15604283
PRKCG up-regulates the activity of MGluR (protein family) by phosphorylation. PMID 15894802
PRKCG up-regulates the activity of NRGN by phosphorylation at Ser36. PMID 8080473
PRKCG up-regulates the activity of OCLN by phosphorylation at Ser340. PMID 11502742
PRKCG up-regulates the activity of PEBP1 by phosphorylation at Ser153. PMID 12551925
PRKCG up-regulates the activity of PSEN1 by phosphorylation at Ser346. PMID 14576165
PRKCG up-regulates RAF1 by phosphorylation at Ser497, Ser619. PMID 8288587
PRKCG up-regulates the activity of TOP2A by phosphorylation at Ser29. PMID 12569090
PRKCG stabilizes VTN by phosphorylation at Ser381. PMID 9030777
PRKCG down-regulates the activity of CYTH2 by phosphorylation at Ser392. PMID 10531036
PRKCG down-regulates the activity of GJA1 by phosphorylation at Ser368. PMID 10871288
PRKCG down-regulates GSK3A by phosphorylation at Ser21. PMID 11884598
PRKCG down-regulates the activity of HABP4 by phosphorylation at Thr375, Thr354. PMID 14699138
PRKCG down-regulates HSP90AA1 by phosphorylation at Thr425, Thr603, Thr115. PMID 24117238
PRKCG down-regulates KIR3DL1 by phosphorylation at Ser415. PMID 17911614
PRKCG down-regulates the activity of MAPT by phosphorylation at Ser324. PMID 10090741
PRKCG down-regulates the activity of NOS3 by phosphorylation at Thr495. PMID 24379783
PRKCG down-regulates the activity of STK17B by phosphorylation at Ser351. PMID 18084041
PRKCG down-regulates the activity of STXBP1 by phosphorylation at Ser313. PMID 12519779
PRKCG down-regulates TNNI3 by phosphorylation at Ser42, Ser44. PMID 15769444
PRKCG acts, with unknown effect, on CD5 by phosphorylation at Thr434, Thr436. PMID 11123317
PRKCG acts, with unknown effect, on DAB2 by phosphorylation at Ser24. PMID 10542228
PRKCG acts, with unknown effect, on EIF4E by phosphorylation at Ser209. PMID 8662663
PRKCG acts, with unknown effect, on PA2G4 by phosphorylation at Ser363, Thr366. PMID 11325528
PRKCG acts, with unknown effect, on RPS6KB2 by phosphorylation at Ser473. PMID 12529391
PRKCG acts, with unknown effect, on SDC2 by phosphorylation at Ser187, Ser188. PMID 9244383
PRKCG acts, with unknown effect, on STXBP1 by phosphorylation at Ser306. PMID 12519779